fructoselysine Phosphate (cpd15467) in ModelSEED biochemistry

formula C12H25N2O10P, charge 0, mass 388.0

BiGG frulysp

Formed in:
- ATP + fructoselysine <=> ADP + fructoselysine Phosphate (rxn08532)
Consumed in:
- H2O + fructoselysine Phosphate <=> L-Lysine + H+ + D-glucose-6-phosphate (rxn08530)